Graphical sketch, adapted from Pivonka et al
Mathematical modeling of postmenopausal osteoporosis and its treatment by the anti-catabolic drug denosumab. S Scheiner, et al. Int J Numer Method Biomed Eng. 2014 Jan;30(1):1-27. PMC4291103, F3

Graphical sketch, adapted from Pivonka et al. , showing all mechanisms considered in the model presented in this paper, with novel contributions colored green and red: guidance of cell developments (OBu → OBp → OBa and OCp → OCa) occurs biochemically (governed by TGF-β and the RANK-RANKL-OPG pathway, including the action of PTH) via related activator and repressor functions, πact and πrep, and biomechanically (the macroscopic loading Σ relates to microscopic loading σbm, causing microscopic deformations represented by the microscopic strain energy density Ψbm, the latter entering the bone cell population model); evolutions of the different cell developmental stages follows cell differentiation (considered through maximum differentiation rates , , and ), cell proliferation (considered through maximum proliferation rate ), and cell apoptosis (considered through maximum apoptosis rates and ); the mechanisms based on which the effects of PMO and denosumab administration, respectively, are depicted in the red-colored box (dotted thick lines) and in the green-colored box (dashed thick lines), respectively; see Sections 3.2–3.4 for details on related model extensions.
